Mitogen-Activated Protein Kinase Cascade MKK7-MPK6 Plays Important Roles in Plant Development and Regulates Shoot Branching by Phosphorylating PIN1 in Arabidopsis
Mitogen-Activated Protein Kinase Cascade MKK7-MPK6 Plays Important Roles in Plant Development and Regulates Shoot Branching by Phosphorylating PIN1 in Arabidopsis. Weiyan Jia, et al. PLoS Biol. 2016 Sep;14(9):e1002550. PMC5019414, F8

The MKK7-MPK6 cascade plays predominant roles in diverse developmental processes including leaf venation architecture, filament elongation, lateral root formation, and shoot branching. MKK7-MPK3 and MKK7-MPK6 cascades function redundantly in leaf morphology; the MKK7-MPK6 signaling pathway regulates PAT through phosphorylating PIN1. In the wild type, PIN1 basal localization is controlled by reversible phosphorylation of S337 site by the MKK7-MPK6 cascade. In the bud1 plants, constitutively activated MKK7-MPK6 signaling leads to sustained phosphorylation of the PIN1 S337 site, which leads to PIN1 apolar localization and results in branching phenotype.

Text mining of the figure suggests these Homo sapiens genes: PIN1
